KLF9 (KLF transcription factor 9)
Homo sapiens, CollecTRI

Content: signed transcription factor to target gene interactions collected from curated and text-mined resources

Activated targets (11):
- FGFR1 (fibroblast growth factor receptor 1): ExTRI, GEREDB; PMID 20554758
- PDCD5 (programmed cell death 5): ExTRI, TRRUST; PMID 24173774
- IGFBP2 (insulin like growth factor binding protein 2): ExTRI, GEREDB; PMID 11953011
- EEF1A1 (eukaryotic translation elongation factor 1 alpha 1): GEREDB; PMID 9677307
- CDKN1A (cyclin dependent kinase inhibitor 1A): ExTRI, GEREDB, NTNU curated; PMID 11953011
- CYP7A1 (cytochrome P450 family 7 subfamily A member 1): ExTRI, GEREDB, NTNU curated; PMID 10627496, 9875228
- C1QTNF12 (C1q and TNF related 12): ExTRI, NTNU curated; PMID 24358263
- PPARG (peroxisome proliferator activated receptor gamma): ExTRI, NTNU curated; PMID 20725087
- CEBPB (CCAAT enhancer binding protein beta): ExTRI, NTNU curated; PMID 24220850
- DIO1 (iodothyronine deiodinase 1): ExTRI, NTNU curated; PMID 18426912
- SLPI (secretory leukocyte peptidase inhibitor): ExTRI, NTNU curated; PMID 16384861

Repressed targets (5):
- CYP1A1 (cytochrome P450 family 1 subfamily A member 1): ExTRI, GEREDB; PMID 12036432, 1356762
- CYP11A1 (cytochrome P450 family 11 subfamily A member 1): NTNU curated; PMID 18056793
- LDLR (low density lipoprotein receptor): ExTRI, NTNU curated; PMID 18056793
- STAR (steroidogenic acute regulatory protein): ExTRI, NTNU curated; PMID 18056793
- PMAIP1 (phorbol-12-myristate-13-acetate-induced protein 1): TRRUST; PMID 22144178

Targets with no sign in the literature, counted as activated by default (10):
- AXL (AXL receptor tyrosine kinase): ExTRI; PMID 11953011
- DKK1 (dickkopf Wnt signaling pathway inhibitor 1): ExTRI, NTNU curated; PMID 22259059
- MAPK8 (mitogen-activated protein kinase 8): ExTRI; PMID 11953011
- MYH10 (myosin heavy chain 10): ExTRI; PMID 16102021
- MYH11 (myosin heavy chain 11): ExTRI; PMID 16102021
- NOTCH1 (notch receptor 1): ExTRI; PMID 21280156
- PGR (progesterone receptor): TRRUST; PMID 20463357
- ROS1 (ROS proto-oncogene 1, receptor tyrosine kinase): ExTRI; PMID 24613345
- TFAP2A (transcription factor AP-2 alpha): ExTRI; PMID 9858544
- TXNRD2 (thioredoxin reductase 2): ExTRI; PMID 24613345
